MNXR130990: glucosylceramidase

Reaction: beta-D-glucose + chenodeoxycholate = 3-beta-D-Glucosido chenodeoxycholic acid + H2O
Not balanced or not checked.
Compounds:
- beta-D-glucose (MNXM1364060; chebi:15903), C6H12O6, charge 0, SMILES OC[C@H]1O[C@@H](O)[C@H](O)[C@@H](O)[C@@H]1O
- chenodeoxycholate (MNXM727182; chebi:36234), C24H39O4, charge -1, SMILES C[C@H](CCC(=O)[O-])[C@H]1CC[C@H]2[C@@H]3[C@H](O)C[C@@H]4C[C@H](O)CC[C@]4(C)[C@H]3CC[C@]12C
- 3-beta-D-Glucosido chenodeoxycholic acid (MNXM166127; sabiorkM:27271)
- H2O (WATER; mnx:WATER), H2O, charge 0, SMILES [H]O[H]
EC numbers: 3.2.1.45 (glucosylceramidase)

The same reaction in each source database:
- SABIO-RK 11998: H2O + 3-beta-D-Glucosido chenodeoxycholic acid = beta-D-Glucose + Chenodeoxycholate
